SynGO synapse annotation of Nrcam
Organism: Mus musculus
Type: Gene Ontology causal activity model
Rationale: Immunostaining for NRCAM showed discrete localization on spine heads of EGFP-labeled, star pyramidal neurons in layer. Punctate immunofluorescent staining of NRCAM on dendritic spines in V1, layer 4 of WT mice. Punctate immunofluorescent colocalization of NRCAM with MAP2 at dendritic spines in V1 at P21 in coronal sections. Fractionation of P21 mouse brain showed that NRCAM distributed within PSD fraction (PSD-2T) identified by enrichment in postsynaptic markers, NMDA receptor NR1 subunit, and PSD-95. 2/3/2019 Pim - Based on the known transmembrane topology of the protein, the "integral component of ... membrane" term was chosen.. Experimental description: Materials and Methods Mice. NrCAM-null mice (Sakurai et al., 2001; from Dr. Martin Grumet; Rutgers University) were originally on a mixed background of 129S6/EvSvTac and Swiss Webster (CFW) but were subsequently bred for over five generations to C57BL/6 mice. Immunostaining and EGFP expression. Mice were anesthetized with 1.25% Avertin and transcardially perfused with 0.9% heparin saline, followed by 4% PFA in PBS, and brains were removed at E16.5, P21, P27, or P60. Subcellular fractionation. WT and NrCAM-null mice (P21; n = 3/genotype) were anesthetized, decapitated, and cortex and fractionated.
Gene products: Nrcam

Annotated activities:
1. activity of Nrcam [cell fractionation, confocal microscopy, immunodetection assay, qualitative western immunoblotting: PMID 25143608]
   occurs in: postsynaptic density membrane (part of glutamatergic synapse (part of cerebral cortex)) [PMID 25143608]
2. activity of Nrcam [cell fractionation, confocal microscopy, immunodetection assay, qualitative western immunoblotting: PMID 25143608]
   occurs in: postsynaptic density membrane (part of glutamatergic synapse (part of brain)) [PMID 25143608]